HES1: pathway-derived functional interactions
Reactome functional interaction network. Organism: Homo sapiens.

- HES1 acts on [activation, same complex, same reaction, shared input] PARP1.
- HES1 acts on [activation, same complex, shared input] TLE1.
- HES1 acts on [activation] FANCD2, FANCI, STAT3.
- HES1 inhibits (-) [inhibition, same complex, shared input] CREBBP, HES6.
- HES1 inhibits (-) and is acted on by [activation, expression control, inhibition, shared input] EP300.
- HES1 inhibits (-) and is acted on by [activation, inhibition, same complex, shared input] RBPJ.
- HES1 inhibits (-) and is acted on by [activation, inhibition, shared input] NOTCH1.
- HES1 inhibits (-) and is acted on by [activation, inhibition] MAML1, MAML2, ONECUT1.
- HES1 is acted on by [activation, same complex, shared input] CENPS, FAAP24, FANCM.
- HES1 is acted on by [activation] ATR, ATRIP, CAMK2D, CHEK1, HUS1, RAD1, RAD17, RAD9A, RFC2, RFC3, RFC4, RFC5, RPA1, RPA2, TOPBP1.
- HES1 is acted on by [expression control] ESR1, FOXA1, GATA2, GATA3, NR3C1, RARA, TCF7L2, TFAP2C.
- HES1 is functionally linked, without direction, to [same complex, shared input] BLM, GATA1, JAK2, MYB, PTF1A, RB1, RMI1, RUNX2, TLE2, TLE3, TLE4, TOP3A.
- HES1 is functionally linked, without direction, to [same complex] FAAP100, FANCA, FANCB, FANCC, FANCE, FANCF, FANCG, FANCL, UBE2T.
- HES1 is functionally linked, without direction, to [same reaction] YY1.